Regulon: LldR regulon
Organism: Marinobacter aqueolei
Source: RegPrecise 3
Regulator type: Transcription factor
Regulation mode: repressor
Size: 5 genes in 2 operons
Method: comparative genomics reconstruction; positions are relative to the first gene's start codon
Biological process: Lactate utilization
Effector: L-lactate
Regulator family: GntR/Others
Regulator locus tag: Maqu_0362
Regulog: LldR - Oceanospirillales/Alteromonadales

Regulated operons:
Operon lldR
  Sites: AATTGGTATTACCAATT at -180 (score 6.4); TATTGGTAAGACCAATT at -41 (score 5.7)
  lldR (Maqu_0362): Lactate-responsive regulator LldR, GntR family
Operon lldP-lldE-lldF-lldG
  Sites: AATTGGTCTTACCAATA at -197 (score 6.3); AATTGGTAATACCAATT at -58 (score 6.3)
  lldP (Maqu_0363): L-lactate permease
  lldE (Maqu_0364): L-lactate dehydrogenase, Fe-S oxidoreductase subunit LldE
  lldF (Maqu_0365): L-lactate dehydrogenase, iron-sulfur cluster-binding subunit LldF
  lldG (Maqu_0366): L-lactate dehydrogenase, subunit LldG
